Curated chemical-gene interactions, Comparative Toxicogenomics Database
Organism: organism not stated

Effects on cell and tissue processes:
- the compound results in increased vasodilation, in Blood Vessels (PMID 11334556)

Compound: beraprost (MeSH C048081)
